Organism: Homo sapiens

Receptors in cell-cell communication lists:
1. VDR (Vitamin D3 receptor): listed by MEBOCOST, MetaLinksDB; metabolite nuclear receptor; metabolite binding; score 984; metabolite activation; PMID 25201891, 33348854
2. CUBN (Cubilin): listed by MEBOCOST; metabolite transporter
3. GC (Vitamin D-binding protein): listed by MEBOCOST; metabolite transporter
4. LRP2 (Low-density lipoprotein receptor-related protein 2): listed by MEBOCOST; metabolite transporter

Ligand: Calcidiol